MNXR205663: reaction in the MetaNetX namespace

Reaction: protein-linked serine residue (glycosaminoglycan attachment site) (MNXM1563874) [side 1] = protein-linked serine residue (glycosaminoglycan attachment site) (MNXM1563874) [side 2]
Mass and charge balanced. Transport between compartments.

The same reaction in each source database:
- VMH HMR_7198: protein-linked serine residue (glycosaminoglycan attachment site) [lysosome] => protein-linked serine residue (glycosaminoglycan attachment site) [endoplasmic reticulum]
- VMH HMR_7199: protein-linked serine residue (glycosaminoglycan attachment site) [cytosol] => protein-linked serine residue (glycosaminoglycan attachment site) [lysosome]
- VMH HMR_7431: protein-linked serine residue (glycosaminoglycan attachment site) [cytosol] => protein-linked serine residue (glycosaminoglycan attachment site) [Golgi]
- VMH HMR_7432: protein-linked serine residue (glycosaminoglycan attachment site) [Golgi] => protein-linked serine residue (glycosaminoglycan attachment site) [lysosome]
